Reaction: glycine [side 1] + L-arginine [side 2] = glycine [side 2] + L-arginine [side 1]
Mass and charge balanced. Transport between compartments.
Compounds:
- glycine (MNXM29; chebi:57305), C2H5NO2, charge 0, SMILES [NH3+]CC(=O)[O-]
- L-arginine (MNXM739527; chebi:32682), C6H15N4O2, charge 1, SMILES NC(=[NH2+])NCCC[C@H]([NH3+])C(=O)[O-]

The same reaction in each source database:
- BiGG: L-Arginine [cytosol] + Glycine [extracellular] = Glycine [cytosol] + L-Arginine [extracellular]
- VMH: Glycine [cytosol] + L-arginine [extracellular] => Glycine [extracellular] + L-arginine [cytosol]

Names: Amino Acid-Polyamine-Organocation (APC)
EC numbers: 2.A.3.8.15
Source identifiers: BiGG r2008, VMH r2008
MetaNetX MNXR105919
